Possible Homo sapiens genes, matched automatically to the figure's text: BCL9, CTNNB1, CD44
Possible Mus musculus genes, matched automatically to the figure's text: ti, Bcl9, Ctnnb1, Cd44

Caption: A The microenvironment of ovarian endometriosis; B The mechanism graph of the regulatory network and function of miR-30c. miR-30c delivered by EECs-derived exosomes inversely regulated BCL9 expression, and blocked the Wnt/β-catenin signaling pathway along with the downstream CD44 expression, thus contributing to the suppression of the invasion and migration of ecto-EECs in EMs.
Paper: Endometrial epithelial cells-derived exosomes deliver microRNA-30c to block the BCL9/Wnt/CD44 signaling and inhibit cell invasion and migration in ovarian endometriosis. Mengmeng Zhang, et al. Cell Death Discov. 2022;8:151. PMC8976844, F6
Pathway figure: Mechanism graph of the regulatory network and function of miR-30c
